ARPC1B (actin related protein 2/3 complex subunit 1B)
Homo sapiens, PhosphoSitePlus regulatory sites

Protein type: Cytoskeletal; Motility/polarity/chemotaxis
UniProt: O15143

Modified sites with a known effect (1):
- T21 phosphorylation: HAWNKDRtQIAICPN | function: molecular association, regulation; phosphorylation | process: cell cycle regulation; cell motility, altered; cytoskeletal reorganization | protein binding: ARPC2 (induced); ARP2 (induced) | note: stimulates T288 AurA phosphorylation and its activation | PMID 14749719; 20603326
